Phospholipid metabolism in Anaeromyxobacter sp. (strain K)

Class: Lipid metabolism

Member: Phosphate acyltransferase, gene plsX (AnaeK_2843), UniProt B4UIN4, EC 2.3.1.274
  a fatty acyl-[ACP] + phosphate = an acyl phosphate + holo-[ACP] [RHEA:42292]
  Location: Cytoplasm
  Evidence for the pathway: by sequence model
Member: Glycerol-3-phosphate acyltransferase, gene plsY (AnaeK_4326), UniProt B4UIV7, EC 2.3.1.275
  an acyl phosphate + sn-glycerol 3-phosphate = a 1-acyl-sn-glycero-3-phosphate + phosphate [RHEA:34075]
  Location: Cell inner membrane; Multi-pass membrane protein
  Function: Catalyzes the transfer of an acyl group from acyl-phosphate (acyl-PO(4)) to glycerol-3-phosphate (G3P) to form lysophosphatidic acid (LPA). This enzyme utilizes acyl-phosphate as fatty acyl donor, but not acyl-CoA or acyl-ACP.
  Evidence for the pathway: by sequence model
